Epb41l3 (MGI:MGI:103008)
Organism: Mus musculus
Type: Gene Ontology causal activity model

Other statements:
- Epb41l3 (located in postsynaptic density) [PMID 17114649]